IL17RB: pathway-derived functional interactions
Reactome functional interaction network. Organism: Homo sapiens.

IL17RB is functionally linked, without direction, to [same complex, shared input] IL17RA, IL25.